Text mining of the figure suggests these Homo sapiens genes: GNAQ, GNA15, ADCY6, GNA14, PLCB2, GNA11, ADCY10, PLCB3, CCK, GNAS, ADCY1, ADCY4, ADCY5, RASGRP3, ADCY7, ADCY9, PLCB4, GNAL, ADCY2, ADCY3, PLCZ1, ADCY8, PLCD3, PLCD4, PLCE1, VIP, PLCG2, PLCB1, PLCD1, PLCG1

Caption: Proposed model for Rap1-mediated response on stimulated amylase release. Activation of Rap1 occurs after the stimulation by secretagogues CCK, carbachol, and VIP in pancreatic acini. Our findings show that different second messengers, including DAG, Ca2+, and cAMP generated from activation of different receptors, CCK and muscarinic as well as VPAC receptors, are able to mediate the activation of Rap1 via either CalDAG-GEFIII or Epac1 and thereby regulate amylase secretion in pancreatic acinar cells. Note that the broken line indicates a less well defined pathway.
Paper: Rap1 Activation Plays a Regulatory Role in Pancreatic Amylase  Secretion. Maria E. Sabbatini, et al. J Biol Chem. 2008 Aug 29;283(35):23884-23894. PMC2527106, F9
Pathway figure: Proposed model for Rap1-mediated response on stimulated amylase  release
